Ankrah2021 - Genome scale metabolic model of Drosophila gut microbe Acetobacter pomorum (BioModels MODEL2002040003): Aminosugar and nucleotide sugar metabolism
Organism: Acetobacter pomorum
4 reactions and 4 genes.

1. N-acetylglucosamine-6-phosphate deacetylase (AGDC), EC 3.5.1.25
   N-Acetyl-D-glucosamine 6-phosphate + H2O <-> Acetate + D-Glucosamine 6-phosphate  (cytoplasm)
   Genes: ApDm4_0112

2. Glucose-1-phosphate thymidylyltransferase (G1PTT), EC 2.7.7.24
   dTTP + D-Glucose 1-phosphate + H+ <-> dTDPglucose + Diphosphate  (cytoplasm)
   Genes: ApDm4_1985

3. DTDPglucose 4,6-dehydratase (TDPGDH), EC 4.2.1.46
   dTDPglucose -> dTDP-4-dehydro-6-deoxy-D-glucose + H2O  (cytoplasm)
   Genes: ApDm4_1986

4. DTDP-4-dehydrorhamnose 3,5-epimerase (TDPDRE), EC 5.1.3.13
   dTDP-4-dehydro-6-deoxy-D-glucose <-> dTDP-4-dehydro-6-deoxy-L-mannose  (cytoplasm)
   Genes: ApDm4_1984

Genes: ApDm4_0112, ApDm4_1986, ApDm4_1985, ApDm4_1984